Curated chemical-gene interactions, Comparative Toxicogenomics Database
Organism: organism not stated

Interactions in context:
- the compound promotes the reaction [GCG protein results in increased abundance of Cyclic AMP] (PMID 7505685)
- the compound promotes the reaction [8-((4-chlorophenyl)thio)cyclic-3',5'-AMP results in decreased activity of KCNC2 protein] (PMID 7643197)
- KT 5720 inhibits the reaction [the compound promotes the reaction [8-((4-chlorophenyl)thio)cyclic-3',5'-AMP results in decreased activity of KCNC2 protein]] (PMID 7643197)
- N-(2-(methylamino)ethyl)-5-isoquinolinesulfonamide inhibits the reaction [the compound promotes the reaction [8-((4-chlorophenyl)thio)cyclic-3',5'-AMP results in decreased activity of KCNC2 protein]] (PMID 7643197)

Effects on cell and tissue processes:
- [Dexamethasone co-treated with the compound co-treated with INS protein] results in increased adipose tissue development, in Adipocytes (PMID 16197920)
- rhodostomin inhibits the reaction [[Dexamethasone co-treated with the compound co-treated with INS] results in increased adipose tissue development], in Adipocytes (PMID 16197920)
- the compound promotes the reaction [GCG protein results in increased gluconeogenesis], in Hepatocytes (PMID 1331589)
- the compound promotes the reaction [GCG protein results in increased glycogen catabolic process], in Hepatocytes, Cells, Cultured (PMID 7505685)
- the compound results in increased histamine secretion mediated by immunoglobulin, in Mast Cells (PMID 70374)

Compound: 1-Methyl-3-isobutylxanthine (MeSH D015056)
